Calvin-Benson-Bassham cycle

Organism: Arabidopsis thaliana
Source: AraCyc PMN 17

Steps:
1. D-glyceraldehyde 3-phosphate <=> glycerone phosphate (EC 5.3.1.1; TRIOSEPISOMERIZATION-RXN)
   enzyme: triose-phosphate isomerase, encoded by AT2G21170; located in chloroplast; evidence: PMID 20097871. Note: This enzyme appears to be important for allowing seedlings to make use of seed energy stores before they can become autotrophic [PMID 20097871]. pdTPI had an activity of 32.2 nmol min^-1 mg^-1 when assayed in vitro [PMID 20097871]. A ptPDI mutant with reduced transcript levels (SALK_152526) is severely stunted in growth. The seeds germinate at a rate comparable to wild type seeds but they begin to show aberrant phenotypes 3 to 4 days post-germination. Their cotyledons are paler and their primary roots are shorter than in wild type seedlings. The mutants have fewer chloroplasts per cell and the chloroplast differentiation seems to be delayed. They have fewer starch granules in their stroma. These mutants grow like wild type seedlings under dark-grown conditions. Light-grown pdtpi mutant tissue has roughly 40% less triose phosphate isomerase activity than comparable wild-type tissue. pdtpi seedlings also have elevated levels of glycerol, glycerol-3-phosphate, and dihydroxyacetone phosphate (DHAP) and reduced levels of glyceraldehyde-3-phosphate [PMID 20097871]. The level of methylglyoxal (MG) is doubled in mutant seedlings. Total lipid content is slightly reduced, but there are notable differences between various lipid components (e.g. MGDG vs. DGDG). Overall the changes in composition indicate an enhancement of the eukaryotic galactolipid biosynthesis pathway and a decrease in the prokaryotic pathway variant. DHAP and MG accumulation in the mutant may be responsible for many of the aberrant phenotypes [PMID 20097871].
   enzyme: triose-phosphate isomerase, encoded by AT3G55440; inhibited by glutathione disulfide; evidence: PMID 12881492. Note: A triose-phosphate isomerase (TGI)-encoding gene of Arabidopsis thaliana was cloned through PCR amplification and expressed in E. coli from which recombinant enzymes were extracted [PMID 12881492]. The enzyme proved to be very labile in the absence of bovine serum albumine (BSA) which, being rich in cysteine residues, serves as an antioxidant stabilizing agent. Under these conditions, the enzyme was shown to have triose-phosphate isomerase activity [PMID 12881492]. The activity of the enzyme is reduced to less than 20% in the presence of 2.5 mM glutathione disulfide. This inactivation is reversible by addition of glutathione. In the absence of BSA or L-dithiothreitol, the recombinant enzyme was rapidly and irreversibly inactivated, suggesting that it is subject to spontaneous oxidation. This phenomenon is promoted by the addition of glutathione [PMID 12881492].
   follows step 13
2. glycerone phosphate + D-glyceraldehyde 3-phosphate <=> β-D-fructofuranose 1,6-bisphosphate (EC 4.1.2.13; F16ALDOLASE-RXN)
   enzyme: fructose-bisphosphate aldolase, encoded by AT2G01140, AT2G36460, AT4G38970, AT4G26530, AT3G52930, AT5G03690, AT2G21330, AT4G26520
3. β-D-fructofuranose 1,6-bisphosphate + H2O => β-D-fructofuranose 6-phosphate + phosphate (EC 3.1.3.11; F16BDEPHOS-RXN)
   enzyme: fructose-bisphosphatase, encoded by AT5G64380, AT3G05170, AT1G08940
   enzyme: fructose 1,6-bisphosphatase, encoded by HCEF1 (AT3G54050); evidence: PMID 18811733, 1849642, 10581254. Note: Note: The information concerning this enzyme described below was determined using HCEF1 from Arabidopsis thaliana. However, there is no strong evidence that sequence of the HCEF1 protein from Arabidopsis thaliana is notably different from the protein sequence for Arabidopsis thaliana, therefore it seems likely the the proteins will behave in the same manner. HCEF1 is a chloroplastic fructose 1,6-bisphosphatase (FBPase)[PMID 15028209, 16207701, 15448173]. This enzyme likely plays a role in the Calvin-Benson-Bassham cycle in the stroma of the chloroplast [PMID 16207701, 15448173]. Although it is not predicted to have a direct role in cytosolic sucrose formation (which involves the cytosolic FBP), plants with reduced levels of HCEF1 have increased levels of sucrose. They also have net higher photosynthetic rates and higher cyclic electron flow [PMID 20081115, 15448173], in contrast to plants with reduced cytosolic FBP that exhibit a reduction in photosynthesis [PMID 18811733]. FBPase enzymes typically exist as homotetrameric complexes [PMID 1849642], but this has not yet been experiementally verified for HCEF1. In addition, these enzymes are typically subject to allosteric inhibition by β-D-fructose 2,6-bisphosphate and AMP. Although the cytosolic and chloroplastic versions of this protein are structurally quite similar, the chloroplastic isoforms typically have an extra loop of 20–30 amino acids that contains three cysteines that are required for the disulfide bridge that allows for light-mediated redox-based regulation of this enzyme [PMID 10581254].
   enzyme: fructose-1,6-bisphosphatase, encoded by FINS1 (AT1G43670); evidence: PMID 21253566, 10998187, 18811733, 1849642. Note: FINS1 is a fructose-1,6-bisphosphatase based on enzymatic assays performed on Arabidopsis thaliana col protoplasts overexpressing FINS1. Mutation of two conserved serine residues (S126A, S127A) abolishes the enzyme's catalytic activity. Unlike its chloroplastic counterpart cpFBP, FINS1 likely plays a role in sucrose cytosolic metabolism in the light [PMID 21253566]. Therefore, it is not surprising that fins1 mutants have reduced levels of sucrose and have elevated levels of starch during the day [PMID 10998187]. This enzyme, in addition to catalyzing the formation of D-fructose-6-phosphate, appears to play a role in fructose-mediated signaling that is independent of its enzymatic activity [PMID 21253566]. In addition, atcfbp-1 mutants have reduced photosynthetic rates [PMID 18811733]. Although FINS1 is expected to be cytosolic, a GFP-tagged version localizes to the cytoplasm and the nucleus. It is unclear whether its signaling function depends on its nuclear localization [PMID 21253566]. FBPase enzymes typically exist as homotetrameric complexes [PMID 1849642], but this has not yet been experiementally verified for FINS1. In addition, these enzymes are typically subject to allosteric inhibition by β-D-fructose 2,6-bisphosphate and AMP.
4. β-D-fructofuranose 6-phosphate + D-glyceraldehyde 3-phosphate <=> D-erythrose 4-phosphate + D-xylulose 5-phosphate (EC 2.2.1.1; 2TRANSKETO-RXN)
   enzyme: transketolase, encoded by AT3G60750
5. glycerone phosphate + D-erythrose 4-phosphate <=> D-sedoheptulose 1,7-bisphosphate (EC 4.1.2.13; SEDOBISALDOL-RXN)
   no enzyme is linked to this step in the database
   follows step 1
6. H2O + D-sedoheptulose 1,7-bisphosphate => D-sedoheptulose 7-phosphate + phosphate (EC 3.1.3.37; SEDOHEPTULOSE-BISPHOSPHATASE-RXN)
   enzyme: sedoheptulose-1,7-bisphosphatase, encoded by AT3G55800; evidence: PMID 15863701, 7811976. Note: The Arabidopsis gene AT3G55800 was predicted to encode a sedoheptulose-1,7-bisphosphatase (SBPase) based on its sequence similarities with the wheat gene (itself based on similarities with the pig sequence) [PMID 7811976]. This gene was subsequently overexpressed in Nicotiana tabacum where its expression was show to correlate with an increase in SBPase activity [PMID 15863701].
7. D-sedoheptulose 7-phosphate + D-glyceraldehyde 3-phosphate <=> D-ribose 5-phosphate + D-xylulose 5-phosphate (EC 2.2.1.1; 1TRANSKETO-RXN)
   enzyme: transketolase, encoded by AT3G60750, AT2G45290
8. D-xylulose 5-phosphate <=> D-ribulose 5-phosphate (EC 5.1.3.1; RIBULP3EPIM-RXN)
   enzyme: ribulose-phosphate 3-epimerase, encoded by AT1G63290, AT5G61410, AT3G01850
   follows step 4
9. D-ribose 5-phosphate <=> D-ribulose 5-phosphate (EC 5.3.1.6; RIB5PISOM-RXN)
   enzyme: ribose-5-phosphate isomerase, encoded by AT3G04790, AT1G71100, AT2G01290, AT5G44520, AT3G04880
   follows step 7
10. D-ribulose 5-phosphate + ATP <=> H+ + D-ribulose-1,5-bisphosphate + ADP (EC 2.7.1.19; PHOSPHORIBULOKINASE-RXN)
   no enzyme is linked to this step in the database
   follows step 8
11. D-ribulose-1,5-bisphosphate + CO2 + H2O => 2 3-phospho-D-glycerate + 2 H+ (EC 4.1.1.39; RIBULOSE-BISPHOSPHATE-CARBOXYLASE-RXN)
   enzyme: Ribulose bisphosphate carboxylase small chain 1B, chloroplastic, encoded by rbcS1B (AT5G38430); evidence: PMID 8310058. Note: The RUBISCO small subunit is nuclear encoded by a small gene family. Four genes (rbcS1A, rbcS1B, rbcS2B, rbcS3B) have been described in this gene family and each is differentially regulated by light.
   enzyme: ribulose-bisphosphate carboxylase, encoded by AT2G07732, ATMG00280
   enzyme: Ribulose bisphosphate carboxylase small chain 3B, chloroplastic, encoded by rbcS3B (AT5G38410). Note: The RUBISCO small subunit is nuclear encoded by a small gene family. Four genes (rbcS1A, rbcS1B, rbcS2B, rbcS3B) have been described in this gene family and each is differentially regulated by light.
   enzyme: Ribulose bisphosphate carboxylase small chain 2B, chloroplastic, encoded by rbcS2B (AT5G38420); evidence: PMID 8310058. Note: The RUBISCO small subunit is encoded in the nuclear genome and is part of a small gene family. Four genes (rbcS1A, rbcS1B, rbcS2B, rbcS3B) have been described in this gene family and each is differentially regulated by light.
   enzyme: Ribulose bisphosphate carboxylase small chain 1A, chloroplastic, encoded by rbcS1A (AT1G67090). Note: The RUBISCO small subunit is nuclear encoded by a small gene family. Four genes (rbcS1A, rbcS1B, rbcS2B, rbcS3B) have been described in this gene family and each is differentially regulated by light.
12. 3-phospho-D-glycerate + ATP <=> 3-phospho-D-glyceroyl phosphate + ADP (EC 2.7.2.3; PHOSGLYPHOS-RXN)
   enzyme: phosphoglycerate kinase, encoded by AT3G12780, PGK (AT1G79550), AT1G56190
13. 3-phospho-D-glyceroyl phosphate + NADPH + H+ => D-glyceraldehyde 3-phosphate + phosphate + NADP+ (EC 1.2.1.13; 1.2.1.13-RXN)
   enzyme: glyceraldehyde-3-phosphate dehydrogenase (NADP(H)-dependent), encoded by GapB (AT1G42970.1). Note: It is unclear whether this enzyme is capable of functioning as a monomer. In higher plant chloroplasts, the GapB enzyme is part of an A2B2 heterotetramer (see AB-GADPH and AB-GADPH). Interestingly, the GapB protein is very similar to the GapA proteins in its N-terminal end, but, it has a C-terminal extension (CTE) with homology to a portion of the CP12 negative regulatory protein (see CP12-2). While CP12-2) makes the A4-GADPH complex redox-sensitive, the CTE of GapB makes the A2B2 complex redox-sensitive and subject to autoregulation. Both of these mechanisms help to reduce the NADPH-dependent activity of the enzyme complexes in the dark [PMID 17031544]. GapB has not yet been experimentally characterized in Arabidopsis, but its activity and participation in complexes has been inferred from other studies in the chloroplasts of higher plants [PMID 17031544].

Genes (41): TIM, TPI, PDE345, FBA6, FBA2, FBA5, FBA8, FBA4, FBA1, FBA7, AT5G64380, HCEF1, FBP, AT3G05170, AT1G08940, AT3G60750, SBPASE, AT2G45290, AT1G63290, RPE, AT3G01850, EMB3119, RSW10, RPI2, AT5G44520, DRT102, RBCS1B, AT2G07732, ATMG00280, RBCS3B, RBCS2B, RBCS1A, PGK1, PGK, AT1G56190, GAPB, rbcL, PRK, CP12-2, GAPA-2, GAPA

Identifier: CALVIN-PWY
Pathway class: Autotrophic CO2 Fixation; Sugar Biosynthesis
Part of: oxygenic photosynthesis
Linked pathways: 3-phospho-D-glycerate -> photorespiration I; D-ribulose-1,5-bisphosphate -> photorespiration I
References: PMID 11848907, 19587098, 19325167

Summary:
Supporting evidence for this pathway in Arabidopsis thaliana col: This pathway is on the list of Common Viridiplantae Pathways (CVP) generated for the COMET project, which includes pathways that are thought to be present in all or most Viridiplantae species including algae. All UPP pathways are automatically imported into databases regardless of Pathologic predictions. Summary from MetaCyc: The Calvin cycle is the major CO2 fixation pathway, found in all in green plants and many autotrophic bacteria. In this cycle, one CO2 molecule at a time is added to the acceptor molecule D-ribulose-1,5-bisphosphate (RuBP) generating two molecules of 3-phospho-D-glycerate. The 3-phospho-D-glycerate is then passed through a cyclic series of reactions in which the acceptor molecule (RuBP) is regenerated. Out of the six carbons present in two molecules of 3-phospho-D-glycerate, five are recycled and only one remains available for biosynthesis. Since in each turn of the cycle only one carbon atom is assimilated, the cycle must go through three turns to produce one molecule of 3-phospho-D-glycerate, or six turns to produce one molecule of a hexose sugar. The Calvin cycle can be divided into three stages: fixation, reduction and regeneration. In the first stage the reductive carboxylation of D-ribulose-1,5-bisphosphate (RuBP) is catalyzed by the the enzyme CPLX2PN3-59 (RubisCO), forming 2 molecules of 3-phospho-D-glycerate. In the second stage these two molecules are phosphorylated to 3-phospho-D-glyceroyl phosphate and then reductively dephosphorylated to D-glyceraldehyde 3-phosphate. The process requires reducing power, in the form of NADPH, for the activity of EC 1.2.1.13. The reducing power is provided by the photosynthesis light reactions I (plastocyanin). In three turns of the cycle 3 molecules of CO2 are fixed, and 6 molecules of D-glyceraldehyde 3-phosphate are formed. Out of these, one is diverted to biosynthetic pathways, while the other 5 are used up in the next stage. The third stage is the most complicated one. It consists of a series of rearrangements that eventually regenerate RuBP. Some of the D-glyceraldehyde 3-phosphate molecules are converted to glycerone phosphate. D-glyceraldehyde 3-phosphate and glycerone phosphate are then condensed into β-D-fructofuranose 1,6-bisphosphate which is dephosphorylated to β-D-fructofuranose 6-phosphate. β-D-fructofuranose 6-phosphate is then combined with another D-glyceraldehyde 3-phosphate molecule and cleaved into D-xylulose 5-phosphate (X5P) and D-erythrose 4-phosphate. The later is combined with glycerone phosphate forming D-sedoheptulose 1,7-bisphosphate, which is dephosphorylated to D-sedoheptulose 7-phosphate. D-sedoheptulose 7-phosphate is combined with D-glyceraldehyde 3-phosphate and is cleaved into a second D-xylulose 5-phosphate and a D-ribose 5-phosphate (R5P). Both of these are converted into D-ribulose 5-phosphate, which is finally phosphorylated to D-ribulose-1,5-bisphosphate, regenerating the key CO2-acceptor molecule. During this cycle, especially during the day, 3-phospho-D-glycerate, glycerone phosphate, or D-glyceraldehyde 3-phosphate can be siphoned off and sent out to the cytosol via the triose phosphates transporter for sucrose biosynthesis I (from photosynthesis). Plants need to carefully control the carbon flux between this and competeing pathways to make sure that the Calvin cycle can proceed [PMID 19325167].
